Relations of Homo sapiens ZDHHC9 in Comparative Toxicogenomics Database, through Pathway Commons
Pathway Commons computed the links between genes from records about chemicals. Many just mean that two genes share a chemical or a treatment in the cited papers.

ZDHHC9 has its expression controlled by INS [PMID 28628672]; NOG [PMID 27188386].
ZDHHC9 is affected by 17beta-estradiol [PMID 31614463]; 17beta-hydroxy-5alpha-androstan-3-one [PMID 29581250]; 3-isobutyl-1-methyl-7H-xanthine [PMID 28628672]; 5-fluorouracil [PMID 17039268]; CGP 52608 [PMID 28238834]; Lactic Acid [PMID 30851411]; N(alpha)-methyl-L-tryptophan [PMID 31054353]; all-trans-retinoic acid [PMID 33167477]; aristolochic acid A [PMID 33212167]; benzo[a]pyrene [PMID 27901495]; benzo[e]pyrene [PMID 30157460]; bisphenol F [PMID 28628672]; cadmium atom [PMID 24376830]; cisplatin [PMID 27392435, 27594783]; dexamethasone [PMID 28628672]; dorsomorphin [PMID 27188386]; indometacin [PMID 28628672]; methapyrilene [PMID 30157460]; sodium arsenite [PMID 28589171]; sunitinib [PMID 31533062]; valproic acid [PMID 26272509, 27188386, 29154799].
ZDHHC9 is in a complex with RORA.